# Aceprometazine H1-Antihistamine Blood Vessel Constriction Action Pathway (SMP0175068, PW176755)

Organism: Homo sapiens
Category: Metabolite Pathway / Drug Action

## Summary
Aceprometazine is a is a drug with neuroleptic and anti-histamine properties. Although not widely prescribed, it is used in combination with meprobamate for the treatment of sleep disorders in France under the trade name Mepronizine. Aceprometazine, acting as an H1-receptor antagonist can induce sedation by being able to cross the blood-brain-barrier and binding to H1-receptors in the central nervous system.

## Proteins
Protein kinase C alpha type (PRKCA, P17252); Histamine H1 receptor (HRH1, P35367); Nitric oxide synthase, endothelial (NOS3, P29474); Voltage-dependent P/Q-type calcium channel subunit alpha-1A (CACNA1A, O00555); Voltage-dependent L-type calcium channel subunit beta-1 (CACNB1, Q02641); Voltage-dependent calcium channel subunit alpha-2/delta-2 (CACNA2D2, Q9NY47); Inositol 1,4,5-trisphosphate receptor type 1 (ITPR1, Q14643); Myosin light chain 3 (MYL3, P08590); Calmodulin-1 (CALM1, P0DP23); Myosin light chain kinase, smooth muscle (MYLK, Q15746); Phospholipase; Calmodulin

## Genes in the diagram
GNAQ, PLCB1, PPP1CB

## Compounds and other labels in the diagram
Aceprometazine; Activation; Calcium; Citrulline; diacylglycerol; FAD; Flavin Mononucleotide; Histamine; Hydrogen Ion; Inhibition; Inositol 1,4,5-trisphosphate; L-Arginine; Magnesium; Manganese; NADP; NADPH; Nitric oxide; Oxygen; Phosphatidylinositol 4,5-bisphosphate; Protein; Tetrahydrobiopterin; Water

## References
PMID 22035879, PMID 7913608, PMID 2174351, PMID 26499181, PMID 2890562, PMID 6701456, PMID 6387510, PMID 1678430, PMID 4074605, PMID 29126136, PMID 6385987, PMID 7925473, PMID 12508121, PMID 3417683, PMID 3357795, PMID 2789520, PMID 11118617, PMID 10760467, PMID 9628581, PMID 10198165, PMID 8575746